Curated chemical-gene interactions, Comparative Toxicogenomics Database
Organism: Mus musculus

The compound results in decreased expression of mRNA:
- Angpt2, Ccn2, Hif1a, Hmox1, Id3, Mdk, Tie1, Vegfa, Vegfb (PMID 15313899)

The compound results in increased expression of mRNA:
- Adgre1, Tnf (PMID 19513120)
- Col1a1 (PMID 15313899)

The compound results in decreased secretion of protein:
- Il12b (PMID 15821753)

Interactions in context:
- the compound promotes the reaction [Dietary Fats results in increased expression of ADGRE1 mRNA] (PMID 19513120)
- the compound inhibits the reaction [lipopolysaccharide, E coli O55-B5 results in decreased expression of ARG1 protein] (PMID 30620895)
- the compound promotes the reaction [Dietary Fats results in increased expression of ARG1 mRNA] (PMID 32949586)
- iodopravadoline inhibits the reaction [the compound inhibits the reaction [lipopolysaccharide, E coli O55-B5 results in decreased expression of ARG1 protein]] (PMID 30620895)
- iodopravadoline inhibits the reaction [the compound promotes the reaction [Dietary Fats results in increased expression of ARG1 mRNA]] (PMID 32949586)
- the compound binds to and results in increased activity of CNR2 protein (PMID 15821753, 27194477)
- [the compound binds to and results in increased activity of CNR2 protein] promotes the reaction [Lipopolysaccharides results in increased secretion of IL10 protein] (PMID 15821753)
- the compound inhibits the reaction [Dietary Fats results in decreased expression of IL10 protein] (PMID 32949586)
- the compound promotes the reaction [Dietary Fats results in increased expression of IL10 mRNA] (PMID 32949586)
- the compound promotes the reaction [lipopolysaccharide, E coli O55-B5 results in increased secretion of IL10 protein] (PMID 30620895)
- the compound promotes the reaction [Lipopolysaccharides results in increased secretion of IL10 protein] (PMID 15821753)
- iodopravadoline inhibits the reaction [the compound inhibits the reaction [Dietary Fats results in decreased expression of IL10 protein]] (PMID 32949586)
- iodopravadoline inhibits the reaction [the compound promotes the reaction [Dietary Fats results in increased expression of IL10 mRNA]] (PMID 32949586)
- iodopravadoline inhibits the reaction [the compound promotes the reaction [lipopolysaccharide, E coli O55-B5 results in increased secretion of IL10 protein]] (PMID 30620895)
- SR 144528 inhibits the reaction [the compound promotes the reaction [Lipopolysaccharides results in increased secretion of IL10 protein]] (PMID 15821753)
- the compound inhibits the reaction [Lipopolysaccharides results in increased secretion of IL12B protein] (PMID 15821753)
- SR 144528 inhibits the reaction [the compound inhibits the reaction [Lipopolysaccharides results in increased secretion of IL12B protein]] (PMID 15821753)
- the compound inhibits the reaction [Dietary Fats results in increased expression of IL1B mRNA] (PMID 32949586)
- the compound inhibits the reaction [Dietary Fats results in increased expression of IL1B protein] (PMID 32949586)
- the compound inhibits the reaction [lipopolysaccharide, E coli O55-B5 results in increased secretion of IL1B protein] (PMID 30620895)
- iodopravadoline inhibits the reaction [the compound inhibits the reaction [Dietary Fats results in increased expression of IL1B mRNA]] (PMID 32949586)
- iodopravadoline inhibits the reaction [the compound inhibits the reaction [Dietary Fats results in increased expression of IL1B protein]] (PMID 32949586)
- iodopravadoline inhibits the reaction [the compound inhibits the reaction [lipopolysaccharide, E coli O55-B5 results in increased secretion of IL1B protein]] (PMID 30620895)
- the compound inhibits the reaction [Dietary Fats results in increased expression of IL6 mRNA] (PMID 32949586)
- the compound inhibits the reaction [Dietary Fats results in increased expression of IL6 protein] (PMID 32949586)
- iodopravadoline inhibits the reaction [the compound inhibits the reaction [Dietary Fats results in increased expression of IL6 mRNA]] (PMID 32949586)
- iodopravadoline inhibits the reaction [the compound inhibits the reaction [Dietary Fats results in increased expression of IL6 protein]] (PMID 32949586)
- the compound inhibits the reaction [Dietary Fats results in decreased susceptibility to INS1 protein] (PMID 32949586)
- iodopravadoline inhibits the reaction [the compound inhibits the reaction [Dietary Fats results in decreased susceptibility to INS1 protein]] (PMID 32949586)
- the compound results in decreased phosphorylation of and results in decreased activity of KDR protein (PMID 15313899)
- fumonisin B1 inhibits the reaction [the compound results in decreased phosphorylation of and results in decreased activity of KDR protein] (PMID 15313899)
- the compound results in increased phosphorylation of and results in increased activity of MAPK1 protein (PMID 15821753)
- the compound results in increased phosphorylation of and results in increased activity of MAPK3 protein (PMID 15821753)
- the compound inhibits the reaction [Quetiapine Fumarate affects the localization of MLKL protein] (PMID 31220554)
- the compound inhibits the reaction [Quetiapine Fumarate results in increased expression of and results in increased phosphorylation of MLKL protein] (PMID 31220554)
- the compound inhibits the reaction [Dietary Fats results in increased expression of NOS2 mRNA] (PMID 32949586)
- the compound inhibits the reaction [lipopolysaccharide, E coli O55-B5 results in increased expression of NOS2 protein] (PMID 30620895)
- iodopravadoline inhibits the reaction [the compound inhibits the reaction [Dietary Fats results in increased expression of NOS2 mRNA]] (PMID 32949586)
- iodopravadoline inhibits the reaction [the compound inhibits the reaction [lipopolysaccharide, E coli O55-B5 results in increased expression of NOS2 protein]] (PMID 30620895)
- the compound inhibits the reaction [Dietary Fats results in increased expression of TNF mRNA] (PMID 32949586)
- the compound inhibits the reaction [Dietary Fats results in increased expression of TNF protein] (PMID 32949586)
- the compound inhibits the reaction [lipopolysaccharide, E coli O55-B5 results in increased secretion of TNF protein] (PMID 30620895)
- the compound promotes the reaction [Dietary Fats results in increased expression of TNF mRNA] (PMID 19513120)
- iodopravadoline inhibits the reaction [the compound inhibits the reaction [Dietary Fats results in increased expression of TNF mRNA]] (PMID 32949586)
- iodopravadoline inhibits the reaction [the compound inhibits the reaction [Dietary Fats results in increased expression of TNF protein]] (PMID 32949586)
- the compound results in decreased expression of and results in decreased secretion of VEGFA protein (PMID 15313899)
- fumonisin B1 inhibits the reaction [the compound results in decreased expression of and results in decreased secretion of VEGFA protein] (PMID 15313899)

Effects on cell and tissue processes:
- [the compound binds to and results in increased activity of CNR2 protein] inhibits the reaction [Colforsin results in increased activation of adenylate cyclase activity], in HEK293 Cells (PMID 27194477)
- [the compound binds to and results in increased activity of CNR2 protein] inhibits the reaction [[Colforsin results in increased activation of adenylate cyclase activity] which results in increased abundance of Cyclic AMP], in HEK293 Cells (PMID 27194477)
- [the compound binds to and results in increased activity of CNR2 protein] which results in increased adenylate cyclase-inhibiting G protein-coupled acetylcholine receptor signaling pathway, in HEK293 Cells (PMID 27194477)
- the compound inhibits the reaction [Dietary Fats results in increased adipose tissue development], in Epididymis (PMID 32949586)
- the compound inhibits the reaction [Dietary Fats results in increased adipose tissue development], in Groin (PMID 32949586)
- iodopravadoline inhibits the reaction [the compound inhibits the reaction [Dietary Fats results in increased adipose tissue development]], in Epididymis (PMID 32949586)
- iodopravadoline inhibits the reaction [the compound inhibits the reaction [Dietary Fats results in increased adipose tissue development]], in Groin (PMID 32949586)
- [the compound co-treated with sulforaphane] inhibits the reaction [LEPR protein affects behavioral response to pain] (PMID 29143802)
- the compound inhibits the reaction [LEPR protein affects behavioral response to pain] (PMID 29143802)
- the compound promotes the reaction [cobaltiprotoporphyrin inhibits the reaction [LEPR protein affects behavioral response to pain]] (PMID 29143802)
- iodopravadoline inhibits the reaction [the compound inhibits the reaction [LEPR protein affects behavioral response to pain]] (PMID 29143802)
- the compound inhibits the reaction [[Colforsin affects cAMP metabolic process] which results in increased abundance of Cyclic AMP], in Brain, Microglia, Cells, Cultured (PMID 30620895)
- iodopravadoline inhibits the reaction [the compound inhibits the reaction [[Colforsin affects cAMP metabolic process] which results in increased abundance of Cyclic AMP]], in Brain, Microglia, Cells, Cultured (PMID 30620895)
- the compound inhibits the reaction [lipopolysaccharide, E coli O55-B5 results in decreased cellular metabolic process], in Brain, Microglia, Cells, Cultured (PMID 30620895)
- iodopravadoline inhibits the reaction [the compound inhibits the reaction [lipopolysaccharide, E coli O55-B5 results in decreased cellular metabolic process]], in Brain, Microglia, Cells, Cultured (PMID 30620895)
- the compound results in increased glucose import, in Hippocampus (PMID 26976670)
- the compound results in increased glucose import, in Embryo, Mammalian, Neocortex, Neurons (PMID 26976670)
- the compound results in increased glucose import, in Embryo, Mammalian, Neocortex, Astrocytes (PMID 26976670)
- the compound results in increased glucose import, in Frontal Lobe (PMID 26976670)
- the compound results in increased glucose import, in Temporal Lobe (PMID 26976670)
- [the compound results in increased glucose import] which results in increased import of 2-(N-(7-nitrobenz-2-oxa-1,3-diazol-4-yl)amino)-2-deoxyglucose, in Hippocampus (PMID 26976670)
- [the compound results in increased glucose import] which results in increased import of Deoxyglucose, in Embryo, Mammalian, Neocortex, Neurons (PMID 26976670)
- [the compound results in increased glucose import] which results in increased import of Deoxyglucose, in Embryo, Mammalian, Neocortex, Astrocytes (PMID 26976670)
- [the compound results in increased glucose import] which results in increased import of Fluorodeoxyglucose F18, in Frontal Lobe (PMID 26976670)
- [the compound results in increased glucose import] which results in increased import of Fluorodeoxyglucose F18, in Temporal Lobe (PMID 26976670)
- [the compound results in increased glucose import] which results in increased import of Fluorodeoxyglucose F18, in Hippocampus (PMID 26976670)
- [the compound results in increased glucose import] which results in increased import of Glucose, in Hippocampus (PMID 26976670)
- CNR1 protein affects the reaction [the compound results in increased glucose import], in Hippocampus (PMID 26976670)
- iodopravadoline inhibits the reaction [[the compound results in increased glucose import] which results in increased import of Deoxyglucose], in Embryo, Mammalian, Neocortex, Neurons (PMID 26976670)
- iodopravadoline inhibits the reaction [[the compound results in increased glucose import] which results in increased import of Deoxyglucose], in Embryo, Mammalian, Neocortex, Astrocytes (PMID 26976670)
- iodopravadoline inhibits the reaction [[the compound results in increased glucose import] which results in increased import of Glucose], in Hippocampus (PMID 26976670)
- the compound inhibits the reaction [[lipopolysaccharide, E coli O55-B5 affects glutathione metabolic process] which results in decreased abundance of Glutathione], in Brain, Microglia, Cells, Cultured, Intracellular Space (PMID 30620895)
- iodopravadoline inhibits the reaction [the compound inhibits the reaction [[lipopolysaccharide, E coli O55-B5 affects glutathione metabolic process] which results in decreased abundance of Glutathione]], in Brain, Microglia, Cells, Cultured, Intracellular Space (PMID 30620895)
- the compound inhibits the reaction [Dietary Fats results in increased inflammatory response], in Epididymis, Adipose Tissue (PMID 32949586)
- the compound inhibits the reaction [Lipopolysaccharides results in increased leukocyte cell-cell adhesion], in Cerebral Veins, Endothelial Cells (PMID 22442067)
- the compound inhibits the reaction [Lipopolysaccharides results in increased leukocyte cell-cell adhesion], in Cerebral Cortex, Venules, Endothelial Cells (PMID 22442067)
- CNR2 protein affects the reaction [the compound inhibits the reaction [Lipopolysaccharides results in increased leukocyte cell-cell adhesion]], in Cerebral Veins, Endothelial Cells (PMID 22442067)
- SR 144528 inhibits the reaction [the compound inhibits the reaction [Lipopolysaccharides results in increased leukocyte cell-cell adhesion]], in Cerebral Veins, Endothelial Cells (PMID 22442067)
- the compound inhibits the reaction [Lipopolysaccharides affects maintenance of blood-brain barrier], in Brain (PMID 22442067)
- the compound inhibits the reaction [[lipopolysaccharide, E coli O55-B5 affects nitric oxide transport] which results in increased secretion of Nitric Oxide], in Brain, Microglia, Cells, Cultured (PMID 30620895)
- iodopravadoline inhibits the reaction [the compound inhibits the reaction [[lipopolysaccharide, E coli O55-B5 affects nitric oxide transport] which results in increased secretion of Nitric Oxide]], in Brain, Microglia, Cells, Cultured (PMID 30620895)
- the compound inhibits the reaction [[lipopolysaccharide, E coli O55-B5 affects prostaglandin secretion] which results in increased secretion of Dinoprostone], in Brain, Microglia, Cells, Cultured (PMID 30620895)
- iodopravadoline inhibits the reaction [the compound inhibits the reaction [[lipopolysaccharide, E coli O55-B5 affects prostaglandin secretion] which results in increased secretion of Dinoprostone]], in Brain, Microglia, Cells, Cultured (PMID 30620895)
- the compound inhibits the reaction [[lipopolysaccharide, E coli O55-B5 affects reactive oxygen species metabolic process] which results in increased abundance of Reactive Oxygen Species], in Brain, Microglia, Cells, Cultured, Intracellular Space (PMID 30620895)
- iodopravadoline inhibits the reaction [the compound inhibits the reaction [[lipopolysaccharide, E coli O55-B5 affects reactive oxygen species metabolic process] which results in increased abundance of Reactive Oxygen Species]], in Brain, Microglia, Cells, Cultured, Intracellular Space (PMID 30620895)
- the compound inhibits the reaction [Dietary Fats affects regulation of cell size], in Groin, Subcutaneous Fat (PMID 32949586)
- the compound inhibits the reaction [Dietary Fats affects regulation of cell size], in Epididymis, Subcutaneous Fat (PMID 32949586)
- iodopravadoline inhibits the reaction [the compound inhibits the reaction [Dietary Fats affects regulation of cell size]], in Groin, Subcutaneous Fat (PMID 32949586)
- iodopravadoline inhibits the reaction [the compound inhibits the reaction [Dietary Fats affects regulation of cell size]], in Epididymis, Subcutaneous Fat (PMID 32949586)
- the compound inhibits the reaction [[lipopolysaccharide, E coli O55-B5 affects urea transport] which results in decreased secretion of Urea], in Brain, Microglia, Cells, Cultured (PMID 30620895)
- iodopravadoline inhibits the reaction [the compound inhibits the reaction [[lipopolysaccharide, E coli O55-B5 affects urea transport] which results in decreased secretion of Urea]], in Brain, Microglia, Cells, Cultured (PMID 30620895)

Compound: 1,1-dimethylbutyl-1-deoxy-Delta(9)-THC (MeSH C432747)
